Coenzyme A biosynthesis in Nitrosococcus oceani (strain ATCC 19707 / BCRC 17464 / JCM 30415 / NCIMB 11848 / C-107)

Class: Cofactor biosynthesis

Sub-pathway: CoA from (R)-pantothenate
Step 1 of 5: Type III pantothenate kinase, gene coaX (Noc_0189), UniProt Q3JEM4, EC 2.7.1.33
  (R)-pantothenate + ATP = (R)-4'-phosphopantothenate + ADP + H(+) [RHEA:16373]
  Cofactors: NH4(+), K(+)
  Location: Cytoplasm
  Function: Catalyzes the phosphorylation of pantothenate (Pan), the first step in CoA biosynthesis.
  Evidence for the pathway: by sequence model
Step 5 of 5: Dephospho-CoA kinase, gene coaE (Noc_0309), UniProt Q3JEA9, EC 2.7.1.24
  3'-dephospho-CoA + ATP = ADP + CoA + H(+) [RHEA:18245]
  Location: Cytoplasm
  Evidence for the pathway: by sequence model
